Enzyme: isophthalate---CoA ligase
EC 6.2.1.58
Class: Ligases > Forming carbon-sulfur bonds > Acid-thiol ligases
Systematic name: isophthalate:CoA ligase (AMP-forming)
Also called: IPCL

[Reaction]
- ATP + isophthalate + CoA = AMP + diphosphate + isophthalyl-CoA

[Reactions in KEGG]
- ATP + Isophthalate + CoA <=> AMP + Diphosphate + Isophthalyl-CoA (R12485)

[Substrates]
- ATP; isophthalate; CoA

[Products]
- AMP; diphosphate; isophthalyl-CoA

[Comment]
- The enzyme, characterized from the bacterium Syntrophorhabdus aromaticivorans, catalyses the first step in an anaerobic isophthalate degradation pathway.

[History]
- EC 6.2.1.58 created 2019

[References]
- Junghare M et al. Anaerobic degradation of xenobiotic isophthalate by the fermenting bacterium Syntrophorhabdus aromaticivorans. ISME J 13:1252-1268 (2019) PMID:30647456
